Text mining of the figure suggests these Homo sapiens genes: NFS1, PLP1

Caption: Omics data displayed on a pathway diagram. Several display options are shown, including an X-Y plot, histogram, and heat map.
Paper: A Survey of Metabolic Databases Emphasizing the MetaCyc Family. Peter D. Karp, et al. Arch Toxicol. ;85(9):1015-1033. PMC3352032, Figure 10
Pathway figure: Omics data displayed on a pathway diagram
